perfluorooctane sulfonic acid
Rattus, Comparative Toxicogenomics Database, MeSH C076994

Perfluorooctane sulfonic acid results in increased expression of mRNA:
- FABP1 (PMID 34952357)

Effects on cell and tissue processes:
- [perfluorooctane sulfonic acid results in decreased thyroid hormone generation] which results in decreased abundance of Thyroxine, in Serum (PMID 34952357)
- [perfluorooctane sulfonic acid results in decreased thyroid hormone generation] which results in decreased abundance of Triiodothyronine, in Serum (PMID 34952357)
